Tjp2 (MGI:MGI:1341872)
GO-CAM causal activity model. Organism: Mus musculus.

Annotated activities:
- Tjp2 acts causally upstream of or within negative regulation of tumor necrosis factor-mediated signaling pathway [mutant phenotype: PMID 22437732]
- Tjp2 acts causally upstream of or within negative regulation of osteoclast development [mutant phenotype: PMID 22437732]
- Tjp2 has protein binding; input Usp53 [physical interaction: PMID 26609154]
- Tjp2 has protein binding; input Cldn18 [physical interaction: PMID 22437732]
- Tjp2 has protein binding; input Gjd2 [physical interaction: PMID 16650609]
Other statements:
- Tjp2 (located in bicellular tight junction) [sequence orthology: GO_REF:0000008]
- Tjp2 (located in cell junction (part of lower jaw molar dental lamina)) [direct assay: PMID 12507281]
- Tjp2 (located in cell junction (part of lower jaw molar epithelium)) [direct assay: PMID 12507281]
- Tjp2 (located in cell surface) [sequence orthology: GO_REF:0000008]
- Tjp2 (located in cell-cell junction) [direct assay: PMID 26609154]
- Tjp2 (located in gap junction) [sequence orthology: GO_REF:0000008]
- Tjp2 (located in nucleus) [direct assay: PMID 22437732]
- Tjp2 (located in plasma membrane (part of compacted morula)) [direct assay: PMID 18423437]
- Tjp2 (located in plasma membrane (part of embryo)) [direct assay: PMID 18423437]
- Tjp2 (located in plasma membrane) [direct assay: PMID 12507281]
- Tjp2 (located in tight junction (part of blastocyst)) [direct assay: PMID 34166821]
- Tjp2 (located in tight junction) [direct assay: PMID 24889144]